glutamate racemase
Rhea reaction RHEA:12813 (part 1 of 2)

Enzyme classification: EC 5.1.1.3, glutamate racemase
Equation: L-glutamate = D-glutamate
Left side:
- L-glutamate [L-glutamate(1−)]: CHEBI:29985; formula C5H8NO4, charge -1; SMILES [NH3+][C@@H](CCC(=O)[O-])C(=O)[O-]
Right side:
- D-glutamate [D-glutamate(1−)]: CHEBI:29986; formula C5H8NO4, charge -1; SMILES [NH3+][C@H](CCC(=O)[O-])C(=O)[O-]
Reaction SMILES (left to right): [NH3+][C@@H](CCC(=O)[O-])C(=O)[O-]>>[NH3+][C@H](CCC(=O)[O-])C(=O)[O-]
Status: approved, chemically balanced.
Gene Ontology function: GO:0008881 glutamate racemase activity
Cross-references: M-CSA M0001; EcoCyc GLUTRACE-RXN; MetaCyc GLUTRACE-RXN; KEGG R00260
Specific form of: an L-alpha-amino acid = a D-alpha-amino acid (RHEA:18317)

Enzymes curated in Swiss-Prot (345 proteins, 341 organisms):
- Aquifex pyrophilus: murI, Glutamate racemase (P56868; experimental; PMID:10331867, PMID:10484173)
- Enterococcus faecalis (strain ATCC 700802 / V583): murI, Glutamate racemase (Q836J0; experimental; PMID:17568739, PMID:18614367)
- Escherichia coli (strain B / BL21-DE3): ygeA, L-aspartate/glutamate-specific racemase (A0A140N890; physiological direction left-to-right; experimental; PMID:26555188)
- Escherichia coli (strain K12): murI, Glutamate racemase (P22634; experimental; PMID:17568739, PMID:8098327)
- Helicobacter pylori (strain J99 / ATCC 700824) (Campylobacter pylori J99): murI, Glutamate racemase (Q9ZLT0; experimental; PMID:17568739, PMID:19097892, PMID:22877632)
- Limosilactobacillus fermentum (Lactobacillus fermentum): murI, Glutamate racemase (Q03469; experimental; PMID:10194325, PMID:8097110, PMID:8385993)
- Rattus norvegicus (Rat): Sdsl, Serine dehydratase-like (A0A6N3IN21; physiological direction left-to-right and right-to-left; experimental; PMID:33079132)
- Staphylococcus aureus (strain MRSA252): murI, Glutamate racemase (Q6GHT5; experimental; PMID:17568739)
- Streptococcus pyogenes serotype M1: murI, Glutamate racemase (Q9A1B7; experimental; PMID:17658548)
- Thermotoga maritima (strain ATCC 43589 / DSM 3109 / JCM 10099 / NBRC 100826 / MSB8): aar, L-alanine/L-glutamate racemase (Q9X0Z7; physiological direction left-to-right; experimental; PMID:28640457)
- Wolbachia pipientis wMel: aar, L-alanine/L-glutamate racemase (Q73GL9; physiological direction left-to-right; experimental; PMID:28640457)
- Acidothermus cellulolyticus (strain ATCC 43068 / DSM 8971 / 11B): murI, Glutamate racemase (A0LVJ8; by sequence model)
- Actinobacillus pleuropneumoniae serotype 3 (strain JL03): murI, Glutamate racemase (B0BT16; by sequence model)
- Actinobacillus pleuropneumoniae serotype 5b (strain L20): murI, Glutamate racemase (A3N3D7; by sequence model)
- Actinobacillus pleuropneumoniae serotype 7 (strain AP76): murI, Glutamate racemase (B3GZ94; by sequence model)
- Agrobacterium fabrum (strain C58 / ATCC 33970) (Agrobacterium tumefaciens (strain C58)): murI, Glutamate racemase (Q8UE93; by sequence model)
- Aliarcobacter butzleri (strain RM4018) (Arcobacter butzleri): murI, Glutamate racemase (A8ERI7; by sequence model)
- Aliivibrio fischeri (strain ATCC 700601 / ES114) (Vibrio fischeri): murI, Glutamate racemase (Q5E218; by sequence model)
- Aliivibrio fischeri (strain MJ11) (Vibrio fischeri): murI, Glutamate racemase (B5FCA3; by sequence model)
- Aliivibrio salmonicida (strain LFI1238) (Vibrio salmonicida (strain LFI1238)): murI, Glutamate racemase (B6ENT1; by sequence model)
- Aquifex aeolicus (strain VF5): murI, Glutamate racemase (O66662; by sequence model)
- Bacillus cereus (strain 03BB102): murI, Glutamate racemase (C1ETT1; by sequence model)
- Bacillus cereus (strain ATCC 10987 / NRS 248): murI, Glutamate racemase (O31332; by sequence model)
- Bacillus cereus (strain B4264): murI, Glutamate racemase (B7HEB5; by sequence model)
- Bacillus cereus (strain G9842): murI, Glutamate racemase (B7IIZ3; by sequence model)
- Bacillus cereus (strain ZK / E33L): murI, Glutamate racemase (Q633V2; by sequence model)
- Bacillus licheniformis: bacA, Bacitracin synthase 1 (O68006)
- Bacillus pumilus (strain SAFR-032): murI, Glutamate racemase (A8FFY8; by sequence model)
- Bacillus subtilis (strain 168): yrpC, Glutamate racemase 2 (O05412; by sequence model); racE, Glutamate racemase 1 (P94556; by sequence model)
- Bacillus velezensis (strain DSM 23117 / BGSC 10A6 / LMG 26770 / FZB42) (Bacillus amyloliquefaciens subsp. plantarum): murI, Glutamate racemase (A7Z7C8; by sequence model)
- Bartonella bacilliformis (strain ATCC 35685 / KC583 / Herrer 020/F12,63): murI, Glutamate racemase (A1UT12; by sequence model)
- Bartonella henselae (strain ATCC 49882 / DSM 28221 / CCUG 30454 / Houston 1) (Rochalimaea henselae): murI, Glutamate racemase (Q6G3D5; by sequence model)
- Bartonella quintana (strain Toulouse) (Rochalimaea quintana): murI, Glutamate racemase (Q6FZU3; by sequence model)
- Bartonella tribocorum (strain DSM 28219 / CCUG 45778 / CIP 105476 / IBS 506): murI, Glutamate racemase (A9IU96; by sequence model)
- Beutenbergia cavernae (strain ATCC BAA-8 / DSM 12333 / CCUG 43141 / JCM 11478 / NBRC 16432 / NCIMB 13614 / HKI 0122): murI, Glutamate racemase (C5BY82; by sequence model)
- Bifidobacterium adolescentis (strain ATCC 15703 / DSM 20083 / NCTC 11814 / E194a): murI, Glutamate racemase (A1A2L6; by sequence model)
- Bifidobacterium animalis subsp. lactis (strain AD011): murI, Glutamate racemase (B8DT03; by sequence model)
- Bifidobacterium longum (strain DJO10A): murI, Glutamate racemase (B3DQ51; by sequence model)
- Bifidobacterium longum (strain NCC 2705): murI, Glutamate racemase (Q8G7Z8; by sequence model)
- Bifidobacterium longum subsp. infantis (strain ATCC 15697 / DSM 20088 / JCM 1222 / NCTC 11817 / S12): murI, Glutamate racemase (B7GPZ1; by sequence model)
- Borreliella burgdorferi (strain ATCC 35210 / DSM 4680 / CIP 102532 / B31) (Borrelia burgdorferi): murI, Glutamate racemase (O51127; by sequence model)
- Brucella abortus (strain 2308): murI, Glutamate racemase (Q2YRV4; by sequence model)
- Brucella abortus (strain S19): murI, Glutamate racemase (B2S641; by sequence model)
- Brucella abortus biovar 1 (strain 9-941): murI, Glutamate racemase (Q57CU6; by sequence model)
- Brucella anthropi (strain ATCC 49188 / DSM 6882 / CCUG 24695 / JCM 21032 / LMG 3331 / NBRC 15819 / NCTC 12168 / Alc 37) (Ochrobactrum anthropi): murI, Glutamate racemase (A6X0F8; by sequence model)
- Brucella canis (strain ATCC 23365 / NCTC 10854 / RM-666): murI, Glutamate racemase (A9M5L1; by sequence model)
- Brucella melitensis biotype 1 (strain ATCC 23456 / CCUG 17765 / NCTC 10094 / 16M): murI, Glutamate racemase (P63631; by sequence model)
- Brucella melitensis biotype 2 (strain ATCC 23457): murI, Glutamate racemase (C0RJG2; by sequence model)
- Brucella ovis (strain ATCC 25840 / 63/290 / NCTC 10512): murI, Glutamate racemase (A5VQW7; by sequence model)
- Brucella suis (strain ATCC 23445 / NCTC 10510): murI, Glutamate racemase (B0CGZ3; by sequence model)
- Brucella suis biovar 1 (strain 1330): murI, Glutamate racemase (P63632; by sequence model)
- Buchnera aphidicola subsp. Acyrthosiphon pisum (strain 5A): murI, Glutamate racemase (B8D9X6; by sequence model)
- Buchnera aphidicola subsp. Acyrthosiphon pisum (strain APS) (Acyrthosiphon pisum symbiotic bacterium): murI, Glutamate racemase (P57619; by sequence model)
- Buchnera aphidicola subsp. Acyrthosiphon pisum (strain Tuc7): murI, Glutamate racemase (B8D878; by sequence model)
- Buchnera aphidicola subsp. Baizongia pistaciae (strain Bp): murI, Glutamate racemase (P59574; by sequence model)
- Buchnera aphidicola subsp. Schizaphis graminum (strain Sg): murI, Glutamate racemase (Q8K924; by sequence model)
- Caldanaerobacter subterraneus subsp. tengcongensis (strain DSM 15242 / JCM 11007 / NBRC 100824 / MB4) (Thermoanaerobacter tengcongensis): murI3, Glutamate racemase 3 (Q8RAJ0; by sequence model); murI2, Glutamate racemase 2 (Q8RC52; by sequence model); murI1, Glutamate racemase 1 (Q8RD38; by sequence model)
- Campylobacter concisus (strain 13826): murI, Glutamate racemase (A7ZDH6; by sequence model)
- Campylobacter curvus (strain 525.92): murI, Glutamate racemase (A7GYL9; by sequence model)
- Campylobacter fetus subsp. fetus (strain 82-40): murI, Glutamate racemase (A0RNJ6; by sequence model)
- Campylobacter jejuni subsp. jejuni serotype O:2 (strain ATCC 700819 / NCTC 11168): murI, Glutamate racemase (Q9PM24; by sequence model)
- Carboxydothermus hydrogenoformans (strain ATCC BAA-161 / DSM 6008 / Z-2901): murI, Glutamate racemase (Q3AFA8; by sequence model)
- Carnobacterium sp. (strain St2): murI, Glutamate racemase (Q9L4V5; by sequence model)
- Caulobacter sp. (strain K31): murI, Glutamate racemase (B0T549; by sequence model)
- Cereibacter sphaeroides (strain ATCC 17023 / DSM 158 / JCM 6121 / CCUG 31486 / LMG 2827 / NBRC 12203 / NCIMB 8253 / ATH 2.4.1.) (Rhodobacter sphaeroides): murI, Glutamate racemase (Q3J276; by sequence model)
- Cereibacter sphaeroides (strain ATCC 17025 / ATH 2.4.3) (Rhodobacter sphaeroides): murI, Glutamate racemase (A4WQY6; by sequence model)
- Cereibacter sphaeroides (strain ATCC 17029 / ATH 2.4.9) (Rhodobacter sphaeroides): murI, Glutamate racemase (A3PK37; by sequence model)
- Chlorobaculum parvum (strain DSM 263 / NCIMB 8327) (Chlorobium vibrioforme subsp. thiosulfatophilum): murI, Glutamate racemase (B3QQD9; by sequence model)
- Chlorobaculum tepidum (strain ATCC 49652 / DSM 12025 / NBRC 103806 / TLS) (Chlorobium tepidum): murI, Glutamate racemase (Q8KFN8; by sequence model)
- Chlorobium phaeobacteroides (strain DSM 266 / SMG 266 / 2430): murI, Glutamate racemase (A1BDJ6; by sequence model)
- Clostridium acetobutylicum (strain ATCC 824 / DSM 792 / JCM 1419 / IAM 19013 / LMG 5710 / NBRC 13948 / NRRL B-527 / VKM B-1787 / 2291 / W): murI, Glutamate racemase (Q97E66; by sequence model)
- Clostridium botulinum (strain 657 / Type Ba4): murI, Glutamate racemase (C3KWB8; by sequence model)
- Clostridium botulinum (strain ATCC 19397 / Type A): murI, Glutamate racemase (A7FZC4; by sequence model)
- Clostridium botulinum (strain Alaska E43 / Type E3): murI, Glutamate racemase (B2UX89; by sequence model)
- Clostridium botulinum (strain Eklund 17B / Type B): murI, Glutamate racemase (B2THT3; by sequence model)
- Clostridium botulinum (strain Hall / ATCC 3502 / NCTC 13319 / Type A): murI, Glutamate racemase (A5I7T7; by sequence model)
- Clostridium botulinum (strain Kyoto / Type A2): murI, Glutamate racemase (C1FNG8; by sequence model)
- Clostridium botulinum (strain Langeland / NCTC 10281 / Type F): murI, Glutamate racemase (A7GJF6; by sequence model)
- Clostridium botulinum (strain Loch Maree / Type A3): murI, Glutamate racemase (B1KTG4; by sequence model)
- Clostridium botulinum (strain Okra / Type B1): murI, Glutamate racemase (B1IH18; by sequence model)
- Clostridium kluyveri (strain ATCC 8527 / DSM 555 / NBRC 12016 / NCIMB 10680 / K1): murI, Glutamate racemase (A5N4H0; by sequence model)
- Clostridium kluyveri (strain NBRC 12016): murI, Glutamate racemase (B9DY32; by sequence model)
- Clostridium novyi (strain NT): murI, Glutamate racemase (A0Q3B8; by sequence model)
- Clostridium perfringens (strain 13 / Type A): murI, Glutamate racemase (Q8XHB7; by sequence model)
- Clostridium perfringens (strain ATCC 13124 / DSM 756 / JCM 1290 / NCIMB 6125 / NCTC 8237 / Type A): murI, Glutamate racemase (Q0TM83; by sequence model)
- Clostridium perfringens (strain SM101 / Type A): murI, Glutamate racemase (Q0SPY8; by sequence model)
- Corynebacterium diphtheriae (strain ATCC 700971 / NCTC 13129 / Biotype gravis): murI, Glutamate racemase (Q6NFN4; by sequence model)
- Corynebacterium efficiens (strain DSM 44549 / YS-314 / AJ 12310 / JCM 11189 / NBRC 100395): murI, Glutamate racemase (Q8FMU6; by sequence model)
- Corynebacterium glutamicum (strain ATCC 13032 / DSM 20300 / JCM 1318 / BCRC 11384 / CCUG 27702 / LMG 3730 / NBRC 12168 / NCIMB 10025 / NRRL B-2784 / 534): murI, Glutamate racemase (Q9XDZ7; by sequence model)
- Corynebacterium kroppenstedtii (strain DSM 44385 / JCM 11950 / CIP 105744 / CCUG 35717): murI, Glutamate racemase (C4LJY7; by sequence model)
- Cupriavidus pinatubonensis (strain JMP 134 / LMG 1197) (Cupriavidus necator (strain JMP 134)): murI, Glutamate racemase (Q46Z37; by sequence model)
- Deinococcus radiodurans (strain ATCC 13939 / DSM 20539 / JCM 16871 / CCUG 27074 / LMG 4051 / NBRC 15346 / NCIMB 9279 / VKM B-1422 / R1): murI, Glutamate racemase (Q9RU10; by sequence model)
- Desulforudis audaxviator (strain MP104C): murI, Glutamate racemase (B1I4X2; by sequence model)
- Dinoroseobacter shibae (strain DSM 16493 / NCIMB 14021 / DFL 12): murI, Glutamate racemase (A8LMF7; by sequence model)
- Ectopseudomonas mendocina (strain ymp) (Pseudomonas mendocina): murI, Glutamate racemase (A4XR64; by sequence model)
- Erwinia tasmaniensis (strain DSM 17950 / CFBP 7177 / CIP 109463 / NCPPB 4357 / Et1/99): murI, Glutamate racemase (B2VGA6; by sequence model)
- Escherichia coli (strain 55989 / EAEC): murI, Glutamate racemase (B7LA65; by sequence model)
- Escherichia coli (strain K12 / DH10B): murI, Glutamate racemase (B1XBX8; by sequence model)
- Escherichia coli (strain K12 / MC4100 / BW2952): murI, Glutamate racemase (C5A0R6; by sequence model)
- Escherichia coli (strain SE11): murI, Glutamate racemase (B6I5I5; by sequence model)
- Escherichia coli (strain UTI89 / UPEC): murI, Glutamate racemase (Q1R3U0; by sequence model)
- Escherichia coli O139:H28 (strain E24377A / ETEC): murI, Glutamate racemase (A7ZUI7; by sequence model)
- Escherichia coli O157:H7: ygeA, L-aspartate/glutamate-specific racemase (A0A0H3JGH6; physiological direction left-to-right; by similarity); murI, Glutamate racemase (P63633; by sequence model)
- Escherichia coli O45:K1 (strain S88 / ExPEC): murI, Glutamate racemase (B7MIA7; by sequence model)
- Escherichia coli O6:H1 (strain CFT073 / ATCC 700928 / UPEC): murI, Glutamate racemase (Q8FB89; by sequence model)
- Escherichia coli O7:K1 (strain IAI39 / ExPEC): murI, Glutamate racemase (B7NU33; by sequence model)
- Escherichia coli O8 (strain IAI1): murI, Glutamate racemase (B7M723; by sequence model)
- Escherichia coli O81 (strain ED1a): murI, Glutamate racemase (B7MR95; by sequence model)
- Escherichia coli O9:H4 (strain HS): murI, Glutamate racemase (A8A775; by sequence model)
- Escherichia fergusonii (strain ATCC 35469 / DSM 13698 / CCUG 18766 / IAM 14443 / JCM 21226 / LMG 7866 / NBRC 102419 / NCTC 12128 / CDC 0568-73): murI, Glutamate racemase (B7LUM6; by sequence model)
- Exiguobacterium artemiae (strain DSM 17290 / CCUG 55495 / CIP 109462 / JCM 13490 / 255-15) (Exiguobacterium sibiricum): murI, Glutamate racemase (B1YJW7; by sequence model)
- Fusobacterium nucleatum subsp. nucleatum (strain ATCC 25586 / DSM 15643 / BCRC 10681 / CIP 101130 / JCM 8532 / KCTC 2640 / LMG 13131 / VPI 4355): murI, Glutamate racemase (Q8REE6; by sequence model)
- Geobacillus kaustophilus (strain HTA426): murI, Glutamate racemase (Q5KWI3; by sequence model)
- Geobacillus sp. (strain WCH70): murI, Glutamate racemase (C5D5M9; by sequence model)
- Geobacter metallireducens (strain ATCC 53774 / DSM 7210 / GS-15): murI, Glutamate racemase (Q39Y84; by sequence model)
- Glaesserella parasuis serovar 5 (strain SH0165) (Haemophilus parasuis): murI, Glutamate racemase (B8F7R8; by sequence model)
- Gloeobacter violaceus (strain ATCC 29082 / PCC 7421): murI, Glutamate racemase (Q7NKI2; by sequence model)
- Gloeothece citriformis (strain PCC 7424) (Cyanothece sp. (strain PCC 7424)): murI, Glutamate racemase (B7KCC4; by sequence model)
- Granulibacter bethesdensis (strain ATCC BAA-1260 / CGDNIH1): murI, Glutamate racemase (Q0BTT2; by sequence model)
- Haemophilus ducreyi (strain 35000HP / ATCC 700724): murI, Glutamate racemase (Q7VKJ3; by sequence model)
- Haemophilus influenzae (strain 86-028NP): murI, Glutamate racemase (Q4QJK7; by sequence model)
- Haemophilus influenzae (strain ATCC 51907 / DSM 11121 / KW20 / Rd): murI, Glutamate racemase (P52973; by sequence model)
- Haemophilus influenzae (strain PittEE): murI, Glutamate racemase (A5UBE2; by sequence model)
- Haemophilus influenzae (strain PittGG): murI, Glutamate racemase (A5UFH0; by sequence model)
- Halothermothrix orenii (strain H 168 / OCM 544 / DSM 9562): murI, Glutamate racemase (B8D151; by sequence model)
- Helicobacter acinonychis (strain Sheeba): murI, Glutamate racemase (Q17XG8; by sequence model)
- Helicobacter pylori (strain ATCC 700392 / 26695) (Campylobacter pylori): murI, Glutamate racemase (P56068; by sequence model)
- Helicobacter pylori (strain DSM 105292 / G27): murI, Glutamate racemase (B5Z6S2; by sequence model)
- Helicobacter pylori (strain HPAG1): murI, Glutamate racemase (Q1CTX8; by sequence model)
- Helicobacter pylori (strain P12): murI, Glutamate racemase (B6JLD2; by sequence model)
- Helicobacter pylori (strain Shi470): murI, Glutamate racemase (B2UTT1; by sequence model)
- Herpetosiphon aurantiacus (strain ATCC 23779 / DSM 785 / 114-95): murI, Glutamate racemase (A9AXC6; by sequence model)
- Histophilus somni (strain 129Pt) (Haemophilus somnus): murI, Glutamate racemase (Q0I5M2; by sequence model)
- Histophilus somni (strain 2336) (Haemophilus somnus): murI, Glutamate racemase (B0URZ3; by sequence model)
- Homo sapiens (Human): SDSL, Serine dehydratase-like (Q96GA7; physiological direction left-to-right and right-to-left; by similarity)
- Hydrogenobaculum sp. (strain Y04AAS1): murI, Glutamate racemase (B4UA20; by sequence model)
- Jannaschia sp. (strain CCS1): murI, Glutamate racemase (Q28PV7; by sequence model)
- Klebsiella variicola (strain 342) (Klebsiella pneumoniae): murI, Glutamate racemase (B5XZ09; by sequence model)
- Koribacter versatilis (strain Ellin345): murI, Glutamate racemase (Q1INP0; by sequence model)
- Lachnospira eligens (strain ATCC 27750 / DSM 3376 / VPI C15-48 / C15-B4) (Eubacterium eligens): murI, Glutamate racemase (C4Z114; by sequence model)
- Lactiplantibacillus plantarum (strain ATCC BAA-793 / NCIMB 8826 / WCFS1) (Lactobacillus plantarum): murI, Glutamate racemase (Q88V19; by sequence model)
- Lactobacillus acidophilus (strain ATCC 700396 / NCK56 / N2 / NCFM): murI, Glutamate racemase (Q5FLV8; by sequence model)
- Lactobacillus helveticus (strain DPC 4571): murI, Glutamate racemase (A8YTR6; by sequence model)
- Lactobacillus johnsonii (strain CNCM I-12250 / La1 / NCC 533): murI, Glutamate racemase (Q74KU5; by sequence model)
- Lactococcus lactis subsp. cremoris (strain MG1363): murI, Glutamate racemase (A2RKH0; by sequence model)
- Lactococcus lactis subsp. cremoris (strain SK11): murI, Glutamate racemase (Q02YQ3; by sequence model)
- Lactococcus lactis subsp. lactis (strain IL1403) (Streptococcus lactis): murI, Glutamate racemase (Q9CG28; by sequence model)
- Latilactobacillus sakei subsp. sakei (strain 23K) (Lactobacillus sakei subsp. sakei): murI, Glutamate racemase (Q38YM1; by sequence model)
- Leifsonia xyli subsp. xyli (strain CTCB07): murI, Glutamate racemase (Q6AEK8; by sequence model)
- Leptospira borgpetersenii serovar Hardjo-bovis (strain JB197): murI, Glutamate racemase (Q04QQ5; by sequence model)
- Leptospira borgpetersenii serovar Hardjo-bovis (strain L550): murI, Glutamate racemase (Q053X4; by sequence model)
- Leptospira interrogans serogroup Icterohaemorrhagiae serovar Lai (strain 56601): murI, Glutamate racemase (Q8F1S7; by sequence model)
- Leptospira interrogans serogroup Icterohaemorrhagiae serovar copenhageni (strain Fiocruz L1-130): murI, Glutamate racemase (Q72TI2; by sequence model)
- Levilactobacillus brevis (Lactobacillus brevis): murI, Glutamate racemase (P48797; by sequence model)
- Levilactobacillus brevis (strain ATCC 367 / BCRC 12310 / CIP 105137 / JCM 1170 / LMG 11437 / NCIMB 947 / NCTC 947) (Lactobacillus brevis): murI, Glutamate racemase (Q03R52; by sequence model)
- Limosilactobacillus fermentum (strain NBRC 3956 / LMG 18251) (Lactobacillus fermentum): murI, Glutamate racemase (B2GB35; by sequence model)
- Limosilactobacillus reuteri (strain DSM 20016) (Lactobacillus reuteri): murI, Glutamate racemase (A5VIY5; by sequence model)
- Limosilactobacillus reuteri subsp. reuteri (strain JCM 1112) (Lactobacillus reuteri): murI, Glutamate racemase (B2G6G1; by sequence model)
- Listeria innocua serovar 6a (strain ATCC BAA-680 / CLIP 11262): murI, Glutamate racemase (Q92CH2; by sequence model)
- Listeria monocytogenes serotype 4a (strain HCC23): murI, Glutamate racemase (B8DHZ5; by sequence model)
- Listeria monocytogenes serotype 4b (strain CLIP80459): murI, Glutamate racemase (C1L2E2; by sequence model)
- Listeria monocytogenes serotype 4b (strain F2365): murI, Glutamate racemase (Q720J2; by sequence model)
